EC 3.4.21.27: coagulation factor XIa (BRENDA) (part 2 of 7)
Reaction: Selective cleavage of Arg-/-Ala and Arg-/-Val bonds in factor IX to form factor IXa

Cofactors:
- fondaparinux pentasaccharide, all catalytic domains exhibit similar inhibition to catalytic domain-wild-type by antithrombin in the absence and presence of fondaparinux; Homo sapiens [Yang 2009]

Metals and ions:
- Ca2+; Homo sapiens [Schmidt 2008]
- Ca2+ (5 mM used in assay conditions); Homo sapiens [Lu 2015, Ge 2018]
- Ca2+ (factor XIa activates factor IX upon the addition of Ca2+); Homo sapiens [Whelihan 2010]
- Ca2+ (substrate factor IX: Ca2+ activates); Homo sapiens, Bos taurus [Van der Graaf 1983, Koide 1976, Sinha 1987]
- Ca2+ required for proteolytic activity; Homo sapiens [Sinha 2007]
- Zn2+ (in the presence of zinc ions, kininogen is required for optimal FXI binding to GP1b on activated platelets in suspension, enhancing the binding stoichiometry by approximately 2fold); Homo sapiens [Emsley 2010]

Activators (+):
- FXI monomers are activated poorly, dimeric form is needed for activation. As FXI lacks a Gla domain, the dimeric structure may represent an alternative solution to the problem of tethering a prothrombotic molecule to a cellular surface in flowing blood in the vicinity of a wound; Homo sapiens [Gailani 2009]
- activation of factor XI by thrombin and autoactivation to factor XIa; Homo sapiens [Naito 1991]
- antibody 14E11 exerts an inhibitory effect on fXI activation, but not fXIa activity; Mus musculus [Cheng 2010]
- in blood challenged with low concentrations of tissue factor, factor XI can be activated independently of factor XII; Homo sapiens [Carrieri 2011]
- platelets may play a role in FXI activation. FXI binding to platelets is not enhanced by kininogen; Homo sapiens [Emsley 2010]
- thrombin-mediated feedback activation; Homo sapiens [Lin 2006]
- activated factor IX (autoactivation, cleavage of FXI at the Arg369-Ile370 bond. activated factor IX is part of a feedback loop that sustains thrombin generation through FIX activation to consolidate coagulation); Homo sapiens [Emsley 2010]
- activated factor VII; Mus musculus, Homo sapiens [Schumacher 2010]
- activated factor XI; Homo sapiens [Gailani 2009]
- activated factor XII (FXI activation proceeds through an intermediate with only one activated submit); Homo sapiens [Gailani 2009]
- activated factor XII (activated factor XII-mediated activation of FXI appears to play a central role in formation of pathologic thrombi in murine thrombosis models); Mus musculus [Emsley 2010]
- activated factor XII (activates its substrate FXI); Homo sapiens [Renne 2009]
- activated factor XII (cleaves FXI at the Arg369-Ile370 bond); Homo sapiens [Emsley 2010]
- alpha-thrombin (cleaves FXI at the Arg369-Ile370 bond); Homo sapiens [Emsley 2010]
- desmopressin; Homo sapiens [Schumacher 2010]
- desmopressin (increase of both FXI activity (up to 31%) and antigen levels 60 min after infusion. Also contradictory results with a lack of rise of FXI levels after infusion); Homo sapiens [Franchini 2009]
- Dextran sulfate (33nM); Homo sapiens [Sinha 2005]
- Factor XII; Homo sapiens [Carrieri 2011]
- Factor XII (FXI is activated by factor XII during ischemia reperfusion injury and within the growing thrombus according to the classical intrinsic pathway cascade); Mus musculus [Renne 2009]
- factor XIIa; Mus musculus, Homo sapiens [Cheng 2010, Whelihan 2010, Ataullakhanov 2013, Gailani 2014, Meijers 2018]
- factor XIIa (using a 10:1 molar ratio of FXI to FXIIa at 37°C); Homo sapiens [Su 2011]
- FXIa; Homo sapiens [Jin 2005b]
- FXIIa; Homo sapiens [Sinha 2005, Jin 2005b]
- kininogen; Homo sapiens [Scott 1986]
- meizothrombin (cleaves FXI at the Arg369-Ile370 bond); Homo sapiens [Emsley 2010]
- Protein disulfide isomerase (reduction of the enzyme by protein disulfide isomerase enhances its cleavage activity); Homo sapiens [Zucker 2016]
- thrombin; Homo sapiens, Mus musculus [Jin 2005b, Renne 2009, Meijers 2018, Ge 2018]
- thrombin (1nM, activating function only in presence of dextran sulfate); Homo sapiens [Sinha 2005]
- thrombin (FXI activation proceeds through an intermediate with only one activated submit); Homo sapiens [Gailani 2009]
- thrombin (activated factor V is a cofactor for the activation of factor XI by thrombin. Depletion of factor V, or the addition of activated protein C, decreases the activation of the intrinsic pathway by thrombin in plasma. Factor XI binds to factor V with multiple binding sites. Addition of FVIIIa, kininogen, or protein S does not influence the formation of activated factor XI); Homo sapiens [Maas 2010]
- thrombin (activates FXI. FXI activation by thrombin is enhanced by charged substances, such as dextran sulfate or heparin. Thrombin binds to the A1 domain of FXI, with residues Glu66, Lys83, and Gln84 forming part of the binding site. The dimer is required for optimal FXI activation by thrombin); Mus musculus [Emsley 2010]
- thrombin (activates fXI); Homo sapiens [Kravtsov 2009]
- thrombin (the enzyme can be activated, albeit slowly, by thrombin); Homo sapiens [Ataullakhanov 2013]
- thrombin (thrombin generated early in coagulation by the tissue factor pathway activates FXI creating a positive feedback loop that sustains coagulation following inactivation of the factor VIIa/tissue factor complex by tissue factor pathway inhibitor); Homo sapiens [Renne 2009]

Inhibitors (-):
- Arg184 may be part of a switch that holds FXI in an inactive conformation in the zymogen; Homo sapiens [Emsley 2010]
- a monoclonal antibody against FXI or activated factor XI reduces thrombus formation in balloon-injured iliac arteries; Oryctolagus cuniculus [Schumacher 2010]
- heparin accelerates inhibition of factor XIa. Heparin enhances antithrombin inhibition of catalytic domain-wild-type 212fold, but only 37-94fold for catalytic domain mutants; Homo sapiens [Yang 2009]
- inhibition by recombinant Kunitz domain; Homo sapiens [Badellino 2000]
- inhibitor design and synthesis, overview, inhibitor in vitro anticoagulant activity in human plasma; Homo sapiens [Lin 2006]
- ketoarginine-based peptidomimetics are irreversible inhibitors of actived factor XI and form a covalent bond to the catalytic serine of the enzyme. Intravenous infusion is efficacious in a rat model of venous thrombosis. A pyridyl analog in a rat mesenteric bleeding model at a 4fold efficacious dose does not alter bleeding time; Rattus norvegicus [Schumacher 2010]
- not inhibited by protease nexin-2 mutant R15A; Homo sapiens [Navaneetham 2010]
- not inhibited by unfractionated heparin, enoxaparin, fondaparinux, sucrose octasulfate, chondroitin sulfate A, dermatan sulfate, and chondroitin sulfate C; Homo sapiens [Al-Horani 2015]
- potent activated factor VII inhibition with insect-derived serine protease inhibitor, but this protein is only 10fold selective over activated factor X. Inhibition by FXI neutralizing antibodies, which allow preexisting activated factor XI to remain active; Mus musculus [Schumacher 2010]
- the recombinant catalytic domain Ile370-Val607 of FXIa inhibits the binding of factor XIa to the platelets with a Ki of 3.5 nM, whereas the recombinant factor XI heavy chain does not; Homo sapiens [Miller 2007]
- (2,4-dibromo-3-[[(4-carbamimidamidobutyl)carbamoyl]oxy]-6-hydroxyphenyl)acetic acid; Homo sapiens [Hangeland 2014]
- (2,4-dibromo-6-[[(4-carbamimidamidobutyl)carbamoyl]oxy]-3-hydroxyphenyl)acetic acid; Homo sapiens [Hangeland 2014]
- (2E)-N-[(1S)-1-[4-(3-amino-1H-indazol-6-yl)-1H-imidazol-2-yl]-2-phenylethyl]-3-[5-chloro-2-(1H-tetrazol-1-yl)phenyl]prop-2-enamide; Homo sapiens [Pinto 2015]
- (2E)-N-[(1S)-1-[4-(3-amino-1H-indazol-6-yl)-5-chloro-1H-imidazol-2-yl]-2-phenylethyl]-3-[5-chloro-2-(1H-tetrazol-1-yl)phenyl]prop-2-enamide; Homo sapiens [Pinto 2015]
- (2S)-2-([[(1R)-1-(4-bromophenyl)ethyl]carbamoyl]amino)-N-[(2S)-1-[[(2S)-5-carbamimidamido-1-oxo-1-(1,3-thiazol-2-yl)pentan-2-yl]amino]-3-methyl-1-oxobutan-2-yl]-2-(4-hydroxyphenyl)ethanamide; Homo sapiens [Hangeland 2014]
- (2S)-2-([[(1R)-1-(4-bromophenyl)ethyl]carbamoyl]amino)-N-[(2S)-1-[[(2S)-5-carbamimidamido-1-oxo-1-(1,3-thiazol-2-yl)pentan-2-yl]amino]-3-methyl-1-oxobutan-2-yl]-2-(pyridin-3-yl)ethanamide; Homo sapiens [Hangeland 2014]
- (3R)-3-(4-bromophenyl)-N-[(1S)-2-[[(1S)-1-[[(1S)-4-carbamimidamido-1-(1,3-thiazol-2-ylcarbonyl)butyl]carbamoyl]-2-methylpropyl]amino]-1-cyclohexyl-2-oxoethyl]butanamide; Homo sapiens [Lin 2006]
- (3R)-N-[(1S)-2-[[(1S)-1-[[(1S)-4-carbamimidamido-1-(1,3-thiazol-2-ylcarbonyl)butyl]carbamoyl]-2-methylpropyl]amino]-2-oxo-1-(pyridin-3-ylmethyl)ethyl]-3-(4-fluorophenyl)butanamide; Homo sapiens [Lin 2006]
- (3S)-3-(4-bromophenyl)-N-[(1S)-2-[[(1S)-1-[[(1S)-4-carbamimidamido-1-(1,3-thiazol-2-ylcarbonyl)butyl]carbamoyl]-2-methylpropyl]amino]-1-cyclohexyl-2-oxoethyl]butanamide; Homo sapiens [Lin 2006]
- (3S)-N-[(1S)-2-[[(1S)-1-[[(1S)-4-carbamimidamido-1-(1,3-thiazol-2-ylcarbonyl)butyl]carbamoyl]-2-methylpropyl]amino]-2-oxo-1-(pyridin-3-ylmethyl)ethyl]-3-(4-fluorophenyl)butanamide; Homo sapiens [Lin 2006]
- (4S,7S)-18-chloro-7-cyclohexyl-4-(2-methylpropyl)-1,2,4,5,7,8,10,11,12,13,14,15-dodecahydro[1,2,5,8]thiatriazacyclohexadecino[11,10-b]indole-3,6-dione 9,9-dioxide; Homo sapiens [Hanessian 2010]
- (4S,7S,10S,12Z)-18-chloro-7-cyclohexyl-4-(2-methylpropyl)-10-phenyl-4,5,7,8,10,11,14,15-octahydro-1H-[1,4,7]triazacyclohexadecino[10,9-b]indole-3,6,9(2H)-trione; Homo sapiens [Hanessian 2010]
- (4S,7S,12Z)-18-chloro-7-cyclohexyl-4-(2-methylpropyl)-1,2,4,5,7,8,10,11,14,15-decahydro[1,2,5,8]thiatriazacyclohexadecino[11,10-b]indole-3,6-dione 9,9-dioxide; Homo sapiens [Hanessian 2010]
- (S)-2-(3-(3,4-dichlorobenzyl)ureido)-N-((2S,3S)-1-((S)-5-guanidino-1-oxo-1-(thiazol-2-yl)pentan-2-ylamino)-3-methyl-1-oxopentan-2-yl)-4-methylpentanamide; Homo sapiens [Lin 2006]
- 1-[(1S)-1-[4-(3-amino-1H-indazol-6-yl)-5-chloro-1H-imidazol-2-yl]-2-phenylethyl]-3-(3-chloro-2,6-difluorobenzyl)urea; Homo sapiens [Pinto 2015]
- 1-[(1S)-1-[4-(3-amino-1H-indazol-6-yl)-5-chloro-1H-imidazol-2-yl]-2-phenylethyl]-3-(3-chloro-2-fluorobenzyl)urea; Homo sapiens [Pinto 2015]
- 1-[(1S)-1-[4-(3-amino-1H-indazol-6-yl)-5-chloro-1H-imidazol-2-yl]-2-phenylethyl]-3-(3-chlorobenzyl)urea; Homo sapiens [Pinto 2015]
- 1-[(1S)-1-[4-(3-amino-1H-indazol-6-yl)-5-chloro-1H-imidazol-2-yl]-2-phenylethyl]-3-(5-chloro-2-fluorobenzyl)urea; Homo sapiens [Pinto 2015]
- 1-[(1S)-1-[4-(3-amino-1H-indazol-6-yl)-5-chloro-1H-imidazol-2-yl]-2-phenylethyl]-3-(5-chloro-2-methoxybenzyl)urea; Homo sapiens [Pinto 2015]
- 1-[(1S)-1-[4-(3-amino-1H-indazol-6-yl)-5-chloro-1H-imidazol-2-yl]-2-phenylethyl]-3-(5-chloro-2-methylbenzyl)urea; Homo sapiens [Pinto 2015]
- 1-[(1S)-1-[4-(3-amino-1H-indazol-6-yl)-5-chloro-1H-imidazol-2-yl]-2-phenylethyl]-3-[2-(aminomethyl)-5-chlorobenzyl]urea; Homo sapiens [Pinto 2015]
- 1-[(1S)-1-[4-(3-amino-1H-indazol-6-yl)-5-chloro-1H-imidazol-2-yl]-2-phenylethyl]-3-[5-chloro-2-(trifluoromethyl)benzyl]urea; Homo sapiens [Pinto 2015]
- 1-[2-[4-(4,4,5,5-tetramethyl-1,3,2-dioxaborolan-2-yl)phenyl]ethyl]guanidine; Homo sapiens [Lazarova 2006]
- 1-[4-(4,4,5,5-tetramethyl-1,3,2-dioxaborolan-2-yl)benzyl]guanidine; Homo sapiens [Lazarova 2006]
- 1-[4-(4,4,5,5-tetramethyl-1,3,2-dioxaborolan-2-yl)phenyl]guanidine; Homo sapiens [Lazarova 2006]
- 1-amino-N-[(1S)-1-[4-(3-amino-1H-indazol-6-yl)-5-chloro-1H-imidazol-2-yl]-2-phenylethyl]-5,6,7,8-tetrahydroisoquinoline-6-carboxamide; Homo sapiens [Pinto 2015]
- 1-amino-N-[(1S)-1-[4-(3-amino-1H-indazol-6-yl)-5-chloro-1H-imidazol-2-yl]-2-phenylethyl]isoquinoline-6-carboxamide; Homo sapiens [Pinto 2015]
- 2'-[(6-carbamimidoyl-1-ethyl-1H-indol-3-yl)methyl]-4-methyl-5'-[[(5-methylpyrazin-2-yl)methyl]carbamoyl]biphenyl-2-carboxylic acid; Homo sapiens [Hangeland 2014]
- 2,4-dibromo-3-([(4-carbamimidamidobutyl) carbamoyl]oxy)-6-hydroxyphenyl acetic acid (clavatadine A); Homo sapiens [Buchanan 2008]
- 2-(2-amino-2-oxoethyl)-3,5-dibromo-4-hydroxyphenyl (4-carbamimidamidobutyl)carbamate (clavatadine B); Homo sapiens [Buchanan 2008]
- 2-(3-(2-((S)-1-(trans-4-(aminomethyl)cyclohexanecarboxamido)-2-phenylethyl)-1H-imidazol-4-yl)phenyl)acetic acid; Homo sapiens [Hangeland 2014]
- 2-(4-(2-((S)-1-(trans-4-(aminomethyl)cyclohexanecarboxamido)-2-phenylethyl)-1H-imidazol-4-yl)phenyl)acetic acid; Homo sapiens [Hangeland 2014]
- 2-(N2-[[(1R)-1-(4-bromophenyl)ethyl]carbamoyl]-L-arginyl-L-valyl-L-arginyl)-1,3-thiazole; Homo sapiens [Lin 2006]
- 2-(N2-[[(1R)-1-(4-bromophenyl)ethyl]carbamoyl]-N5-carbamoyl-L-ornithyl-L-valyl-L-arginyl)-1,3-thiazole; Homo sapiens [Lin 2006]
- 2-carbamimidamido-1-[4-(4,4,5,5-tetramethyl-1,3,2-dioxaborolan-2-yl)phenyl]ethyl pyridine-3-carboxylate; Homo sapiens [Lazarova 2006, Hangeland 2014]
- 3'-[(2S,4R)-6-carbamimidoyl-4-methyl-4-phenyl-1,2,3,4-tetrahydroquinolin-2-yl]-4-carbamoyl-5'-[(3-methylbutanoyl)amino]biphenyl-2-carboxylic acid; Homo sapiens [Hangeland 2014]
- 3-(2-((S)-1-(trans-4-(aminomethyl)cyclohexanecarboxamido)-2-phenylethyl)-1H-imidazol-4-yl)benzamide; Homo sapiens [Hangeland 2014]
- 3-(ethoxycarbonyl)-2-([[3-(ethoxycarbonyl)-2-([[3-(ethoxycarbonyl)-2-([[3-(ethoxycarbonyl)-6-methoxy-2-methyl-1-benzofuran-5-yl]oxy]methyl)-6-methoxy-1-benzofuran-5-yl]oxy]methyl)-6-methoxy-1-benzofuran-5-yl]oxy]methyl)-6-methoxy-1-benzofuran-5-yl sulfate; Homo sapiens [Argade 2014]
- 3-[(N-[(2E)-3-[5-chloro-2-(1H-tetrazol-1-yl)phenyl]prop-2-enoyl]-L-phenylalanyl)amino]benzoic acid; Homo sapiens [Cho 2013]
- 3-[[N-[(2E)-3-[5-chloro-2-(1H-tetrazol-1-yl)phenyl]prop-2-enoyl]-3-(pyridin-3-yl)-L-alanyl]amino]benzoic acid; Homo sapiens [Cho 2013]
- 3-[[N2-[(2E)-3-[5-chloro-2-(1H-tetrazol-1-yl)phenyl]prop-2-enoyl]-N-(pyrazin-2-ylmethyl)-L-asparaginyl]amino]benzoic acid; Homo sapiens [Cho 2013]
- 3-alkoxy-4-chloro-7-guanidinoisocoumarin; Homo sapiens [Kam 1988]
- 3-amino-N-[(1S)-1-[4-(3-amino-1H-indazol-6-yl)-5-chloro-1H-imidazol-2-yl]-2-phenylethyl]-1,2-benzoxazole-6-carboxamide; Homo sapiens [Pinto 2015]
- 3-amino-N-[(1S)-1-[4-(3-amino-1H-indazol-6-yl)-5-chloro-1H-imidazol-2-yl]-2-phenylethyl]-1H-indazole-6-carboxamide; Homo sapiens [Pinto 2015]
- 4-(2-((S)-1-(trans-4-(aminomethyl)cyclohexanecarboxamido)-2-phenylethyl)-1H-imidazol-4-yl)-N,N-dimethylbenzamide; Homo sapiens [Hangeland 2014]
- 4-(2-((S)-1-(trans-4-(aminomethyl)cyclohexanecarboxamido)-2-phenylethyl)-1H-imidazol-4-yl)-N-methylbenzamide; Homo sapiens [Hangeland 2014]
- 4-(2-((S)-1-(trans-4-(aminomethyl)cyclohexanecarboxamido)-2-phenylethyl)-1H-imidazol-4-yl)benzamide; Homo sapiens [Hangeland 2014]
- 4-(2-((S)-1-(trans-4-(aminomethyl)cyclohexanecarboxamido)-2-phenylethyl)-5-bromo-1H-imidazol-4-yl)-benzamide; Homo sapiens [Hangeland 2014]
- 4-(2-((S)-1-(trans-4-(aminomethyl)cyclohexanecarboxamido)-2-phenylethyl)-5-chloro-1H-imidazol-4-yl)-benzamide; Homo sapiens [Hangeland 2014]
- 4-(2-((S)-1-(trans-4-(aminomethyl)cyclohexanecarboxamido)-2-phenylethyl)-5-fluoro-1H-imidazol-4-yl)-benzamide; Homo sapiens [Hangeland 2014]
- 4-(2-(S-1-(trans-4-(aminomethyl)cyclohexanecarboxamido)-2-phenylethyl)-1H-imidazol-4-yl)benzoic acid; Homo sapiens [Hangeland 2014]
- 4-(4,4,5,5-tetramethyl-1,3,2-dioxaborolan-2-yl)aniline; Homo sapiens [Lazarova 2006]
- 4-[(N-[(2E)-3-[2-(aminomethyl)-5-chlorophenyl]prop-2-enoyl]-L-phenylalanyl)amino]benzoic acid; Homo sapiens [Cho 2013]
- 4-[(N-[(2E)-3-[5-chloro-2-(1H-tetrazol-1-yl)phenyl]prop-2-enoyl]-L-phenylalanyl)amino]benzoic acid; Homo sapiens [Cho 2013]
- 4-[(N-[(2E)-3-[5-chloro-2-(1H-tetrazol-1-yl)phenyl]prop-2-enoyl]-L-tryptophyl)amino]benzoic acid; Homo sapiens [Cho 2013]
- 4-[(N2-[(2E)-3-[5-chloro-2-(1H-tetrazol-1-yl)phenyl]prop-2-enoyl]-N-[2-(morpholin-4-yl)ethyl]-L-asparaginyl)amino]benzoic acid; Homo sapiens [Cho 2013]
- 4-[[(2S)-2-([(2E)-3-[5-chloro-2-(1H-tetrazol-1-yl)phenyl]prop-2-enoyl]amino)-4-(methylsulfonyl)butanoyl]amino]benzoic acid; Homo sapiens [Cho 2013]
- 4-[[N-[(2E)-3-[3-chloro-2-fluoro-6-(1H-tetrazol-1-yl)phenyl]prop-2-enoyl]-3-(1-ethyl-5-methyl-1H-pyrazol-3-yl)-L-alanyl]amino]benzoic acid; Homo sapiens [Cho 2013]
- 4-[[N-[(2E)-3-[5-chloro-2-(1H-tetrazol-1-yl)phenyl]prop-2-enoyl]-3-(thiophen-2-yl)-L-alanyl]amino]benzoic acid; Homo sapiens [Cho 2013]
- 4-amidinophenylmethanesulfonyl fluoride; Rattus norvegicus [Liu 2019]
- 4-aminobenzamidine; Homo sapiens [Su 2011]
- 4-aminobenzamidine (beta-branching of the side chain of residue 193 is deleterious for interactions with 4-aminobenzamidine, diisopropylfluorphosphate, and amidolytic substrates, situations where no S2'-P2' interactions are involved, beta-branching causes steric conflicts with the FXIa 140-loop, overview); Homo sapiens [Schmidt 2008]
- 4-aminobenzamidine a reversible serine protease inhibitor, competitive versus substrate S-2366, noncompetitive versus substrate factor IX, inhibition of wild-type enzyme and recombinant peptide FXI/E361-V607; Homo sapiens [Sinha 2007]
- 4-chloro-3-isothiureidoalkoxyisocoumarin; Homo sapiens [Kam 1988]
- 5-[(N-[(2E)-3-[5-chloro-2-(1H-tetrazol-1-yl)phenyl]prop-2-enoyl]-L-phenylalanyl)amino]thiophene-2-carboxylic acid; Homo sapiens [Cho 2013]
- 5-[[3-(ethoxycarbonyl)-5-hydroxy-6-methoxy-1-benzofuran-2-yl]methoxy]-6-methoxy-2-methyl-1-benzofuran-3-carboxylic acid; Homo sapiens [Argade 2014]
- [4-(carbamimidamidomethyl)phenyl]boronic acid; Homo sapiens [Lazarova 2006]
- [4-[(N-[3-[5-chloro-2-(1H-tetrazol-1-yl)phenyl]propanoyl]-L-phenylalanyl)amino]phenyl]acetic acid; Homo sapiens [Fradera 2012, Cho 2013]
- alpha1-protease inhibitor; Homo sapiens [Rezaie 2006]
- amyloid beta-precursor protein Kunitz domain (beta-branching of the side chain of residue 193 is deleterious for interactions with 4-aminobenzamidine, diisopropylfluorphosphate, and amidolytic substrates, situations where no S2'-P2' interactions are involved, beta-branching causes steric conflicts with the FXIa 140-loop, overview); Homo sapiens [Schmidt 2008]
- anti-thrombin III; Homo sapiens [Jin 2005b]
- antithrombin; Homo sapiens [Rezaie 2006, Yang 2009]
- antithrombin (in presence of heaprin); Homo sapiens [Schmidt 2008]
- Aprotinin; Homo sapiens [Pedicord 2004, Ogawa 2005]
- atopaxar; Rattus norvegicus [Liu 2019]
- basic pancreatic trypsin inhibitor (competitive inhibition); Homo sapiens [Navaneetham 2010]
- basic pancreatic trypsin inhibitor mutant K15R; Homo sapiens [Navaneetham 2010]
- benzamidine; Homo sapiens [Navaneetham 2005, Lazarova 2006]
- benzamidine (weak inhibitor of FXIa); Homo sapiens [Jin 2005a]
- BMS-262084; Homo sapiens [Hangeland 2014]
- boronic acid; Homo sapiens [Lazarova 2006]
- C1 inhibitor; Homo sapiens [Meijers 1988]
- C1-inhibitor; Homo sapiens [Rezaie 2006]
- C1-inhibitor (C1-INH); Homo sapiens [Yang 2009]
- clavatadine A; Homo sapiens [Corte 2015]
- D-Phe-Pro-Arg-CH2Cl irreversibly inhibits both active sites of the enzyme; Homo sapiens [Smith 2008]
- decasodium 1,2,3,4,6-pentakis-O-[3,5-bis(sulfonatooxy)benzoyl]-beta-D-threo-hexopyranose (complete inhibition at 1 mg/ml); Homo sapiens [Al-Horani 2015]
- decasodium 1,2,3,4,6-pentakis-O-[4-hydroxy-3,5-bis(sulfonatooxy)benzoyl]-beta-D-threo-hexopyranose (complete inhibition at 0.2 mg/ml); Homo sapiens [Al-Horani 2015]
- dextran sulfate M 10000 (51% saturable maximal inhibition at 37°C); Homo sapiens [Sinha 2004]
- dextran sulfate M 500000 (86% saturable maximal inhibition at 37°); Homo sapiens [Sinha 2004]
- diisopropyl fluorophosphate; Homo sapiens [Kalwant 1991]
- diisopropylfluorphosphate (beta-branching of the side chain of residue 193 is deleterious for interactions with 4-aminobenzamidine, diisopropylfluorphosphate, and amidolytic substrates, situations where no S2'-P2' interactions are involved, beta-branching causes steric conflicts with the FXIa 140-loop, overview); Homo sapiens [Schmidt 2008]
- diltiazem; Rattus norvegicus [Liu 2019]
- disodium 3-([[3,5-dicyano-6-nitro-4-(4-phenoxyphenyl)pyridin-2-yl]sulfanyl]acetyl)benzene-1,2-diyl disulfate; Homo sapiens [Argade 2014]
- disodium 4-[[3-(1,3-dioxo-5-[[4-(sulfonatooxy)phenyl]carbamoyl]-1,3-dihydro-2H-isoindol-2-yl)benzoyl]amino]phenyl sulfate; Homo sapiens [Argade 2014]
- ecotin; Homo sapiens [Navaneetham 2005, Jin 2005b]
- ethyl 2-(3-(2-((S)-1-(trans-4-(aminomethyl)cyclohexanecarboxamido)-2-phenylethyl)-1H-imidazol-4-yl)phenyl)-acetate; Homo sapiens [Hangeland 2014]
- ethyl 2-(4-(2-((S)-1-(trans-4-(aminomethyl)cyclohexanecarboxamido)-2-phenylethyl)-1H-imidazol-4-yl)phenyl)-acetate; Homo sapiens [Hangeland 2014]
- ethyl 7-([(2E)-3-[5-chloro-2-(1H-tetrazol-1-yl)phenyl]prop-2-enoyl]amino)-14-[(methoxycarbonyl)amino]-10-methyl-1,2,3,4,5,6,7,9-octahydro-11,8-(azeno)-1,9-benzodiazacyclotridecine-2-carboxylate; Homo sapiens [Cho 2013]
- ethyl 7-([(2E)-3-[5-chloro-2-(1H-tetrazol-1-yl)phenyl]prop-2-enoyl]amino)-15-[(methoxycarbonyl)amino]-2,3,4,5,6,7-hexahydro-1H-8,12-(metheno)-1,9-benzodiazacyclotetradecine-2-carboxylate; Homo sapiens [Cho 2013]
- ethyl [(4E)-7-([(2E)-3-[5-chloro-2-(1H-tetrazol-1-yl)phenyl]prop-2-enoyl]amino)-14-[(methoxycarbonyl)amino]-1,6,7,9-tetrahydro-11,8-(azeno)-2,9-benzodiazacyclotridecin-2(3H)-yl]acetate; Homo sapiens [Cho 2013]
- ethyl N-[[(3S,6S,9S)-14-amino-3-benzyl-14-imino-6-(1-methylethyl)-4,7-dioxo-9-(1,3-thiazol-2-ylcarbonyl)-2,5,8,13-tetraazatetradec-1-yl]carbamoyl]leucinate; Homo sapiens [Lin 2006]
- ethyl N-[[(3S,6S,9S)-14-amino-3-benzyl-14-imino-6-(1-methylethyl)-4,7-dioxo-9-(1,3-thiazol-2-ylcarbonyl)-2,5,8,13-tetraazatetradec-1-yl]carbamoyl]phenylalaninate; Homo sapiens [Lin 2006]
- factor fIX (factor IX); Homo sapiens [Ogawa 2005]
- factor fIXai (factor IXai); Homo sapiens [Ogawa 2005]
- fractionated heparin of 64 disaccharide units (70-80% saturable maximal inhibition at 37°C); Homo sapiens [Sinha 2004]
- heparin; Mus musculus [Schumacher 2010]
- hypersulfated heparin (54% saturable maximal inhibition at 37°C); Homo sapiens [Sinha 2004]
- leupeptin; Homo sapiens [Pedicord 2004]
- methyl (4-[2-[(1S)-1-([(2E)-3-[5-chloro-2-(1H-tetrazol-1-yl)phenyl]prop-2-enoyl]amino)-2-phenylethyl]-1H-imidazol-4-yl]phenyl)carbamate; Homo sapiens [Pinto 2015]
- methyl (4-[2-[(benzyl[(2E)-3-[5-chloro-2-(1H-tetrazol-1-yl)phenyl]prop-2-enoyl]amino)methyl]-5-chloro-1H-imidazol-4-yl]phenyl)carbamate; Homo sapiens [Cho 2013]
- methyl (4-[5-chloro-2-[(1S)-1-([(2E)-3-[5-chloro-2-(1H-tetrazol-1-yl)phenyl]prop-2-enoyl]amino)-2-phenylethyl]-1H-imidazol-4-yl]phenyl)carbamate; Homo sapiens [Pinto 2015, Wang 2017]
- methyl (4-[5-chloro-2-[(1S)-1-([3-[5-chloro-2-(1H-tetrazol-1-yl)phenyl]propanoyl]amino)-2-phenylethyl]-1H-imidazol-4-yl]phenyl)carbamate; Homo sapiens [Pinto 2015]
- methyl (4-[5-chloro-2-[(1S)-1-([N-[5-chloro-2-(1H-tetrazol-1-yl)phenyl]glycyl]amino)-2-phenylethyl]-1H-imidazol-4-yl]phenyl)carbamate; Homo sapiens [Pinto 2015]
- methyl (4-[[N-[(2E)-3-[5-chloro-2-(1H-tetrazol-1-yl)phenyl]prop-2-enoyl]-3-(1-methyl-1H-pyrazol-3-yl)-L-alanyl]amino]phenyl)carbamate; Homo sapiens [Cho 2013]
- methyl 2-[(N-[(2E)-3-[5-chloro-2-(1H-tetrazol-1-yl)phenyl]prop-2-enoyl]-L-phenylalanyl)amino][1,2,4]triazolo[1,5-a]pyridine-6-carboxylate; Homo sapiens [Cho 2013]
- methyl 4-(2-((S)-1-(trans-4-(aminomethyl)-cyclohexanecarboxamido)-2-phenylethyl)-1H-imidazol-4-yl)-benzoate; Homo sapiens [Hangeland 2014]
- methyl 7-([(2E)-3-[5-chloro-2-(1H-tetrazol-1-yl)phenyl]prop-2-enoyl]amino)-14-[(methoxycarbonyl)amino]-1,2,3,4,5,6,7,9-octahydro-11,8-(azeno)-1,9-benzodiazacyclotridecine-2-carboxylate; Homo sapiens [Cho 2013]
- methyl [(10S)-10-([(2E)-3-[5-chloro-2-(1H-tetrazol-1-yl)phenyl]prop-2-enoyl]amino)-3-oxo-1,2,3,9,10,12-hexahydro-14,11-(azeno)-8,4-(metheno)-2,12-benzodiazacyclohexadecin-17-yl]carbamate; Homo sapiens [Wang 2017]
- methyl [(10S)-13-chloro-10-([(2E)-3-[5-chloro-2-(1H-tetrazol-1-yl)phenyl]prop-2-enoyl]amino)-3-oxo-1,2,3,9,10,12-hexahydro-14,11-(azeno)-8,4-(metheno)-2,12-benzodiazacyclohexadecin-17-yl]carbamate; Homo sapiens [Wang 2017]
- methyl [(11S)-11-([(2E)-3-[5-chloro-2-(1H-tetrazol-1-yl)phenyl]prop-2-enoyl]amino)-2-oxo-1,3,4,10,11,13-hexahydro-2H-15,12-(azeno)-5,9-(metheno)-1,13-benzodiazacycloheptadecin-18-yl]carbamate; Homo sapiens [Wang 2017]
- methyl [(11S)-11-([(2E)-3-[5-chloro-2-(1H-tetrazol-1-yl)phenyl]prop-2-enoyl]amino)-2-oxo-1,3,4,10,11,13-hexahydro-2H-5,9:15,12-di(azeno)-1,13-benzodiazacycloheptadecin-18-yl]carbamate; Homo sapiens [Wang 2017]
- methyl [(11S)-11-([(2E)-3-[5-chloro-2-(1H-tetrazol-1-yl)phenyl]prop-2-enoyl]amino)-6-fluoro-2-oxo-1,3,4,10,11,13-hexahydro-2H-15,12-(azeno)-5,9-(metheno)-1,13-benzodiazacycloheptadecin-18-yl]carbamate; Homo sapiens [Wang 2017]
- methyl [(11S)-11-([(2E)-3-[5-chloro-2-(1H-tetrazol-1-yl)phenyl]prop-2-enoyl]amino)-6-fluoro-2-oxo-1,3,4,10,11,13-hexahydro-2H-5,9:15,12-di(azeno)-1,13-benzodiazacycloheptadecin-18-yl]carbamate; Homo sapiens [Wang 2017]
- methyl [(4E)-7-([(2E)-3-[5-chloro-2-(1H-tetrazol-1-yl)phenyl]prop-2-enoyl]amino)-10-methyl-2,3,6,7-tetrahydro-9H-11,8-(azeno)-1,9-benzoxazacyclotridecin-14-yl]carbamate; Homo sapiens [Cho 2013]
- methyl [(4E)-7-([(2E)-3-[5-chloro-2-(1H-tetrazol-1-yl)phenyl]prop-2-enoyl]amino)-10-methyl-2-oxo-2,3,6,7-tetrahydro-1H-8,12-(metheno)-1,9,11-benzotriazacyclotetradecin-15-yl]carbamate; Homo sapiens [Cho 2013]
- methyl [(4E)-7-([(2E)-3-[5-chloro-2-(1H-tetrazol-1-yl)phenyl]prop-2-enoyl]amino)-2,2-dioxido-1,6,7,9-tetrahydro-3H-11,8-(azeno)-2,1,9-benzothiadiazacyclotridecin-14-yl]carbamate; Homo sapiens [Cho 2013]
- methyl [(5S)-2-chloro-5-([(2E)-3-[5-chloro-2-(1H-tetrazol-1-yl)phenyl]prop-2-enoyl]amino)-5,6,12,13,14,15-hexahydro-3H-1,4-(azeno)-7,11-(metheno)-3-benzazacycloheptadecin-17-yl]carbamate; Homo sapiens [Wang 2017]

References:
[Scott 1986] Scott, C.F.; Mentzer, R.L.; Budzynski, A.Z.; Colman, R.W. Human factor XIa cleaves fibrinogen: effects on structure and function (1986), Arch. Biochem. Biophys., 249, 480-488.
[Meijers 1988] Meijers, J.C.M.; Vlooswijk, R.A.A.; Bouma, B.N. Inhibition of human blood coagulation factor XIa by C-1 inhibitor (1988), Biochemistry, 27, 959-963.
[Van der Graaf 1983] Van der Graaf, F.; Greengard, J.S.; Bouma, B.N.; Kerbiriou, D.M.; Griffin, J.H. Isolation and functional characterization of the active light chain of activated human blood coagulation factor XI (1983), J. Biol. Chem., 258, 9669-9675.
[Koide 1976] Koide, T.; Kato, H.; Davie, E.W. Bovine factor XI (plasma thromboplastin antecedent) (1976), Methods Enzymol., 45, 65-73.
[Sinha 1987] Sinha, D.; Seaman, F.S.; Walsh, P.N. Role of calcium ions and the heavy chain of factor XIa in the activation of human coagulation factor IX (1987), Biochemistry, 26, 3768-3775.
[Kam 1988] Kam, C.M.; Fujikawa, K.; Powers, J.C. Mechanism-based isocoumarin inhibitors for trypsin and blood coagulation serine proteases: new anticoagulants (1988), Biochemistry, 27, 2547-2557.
[Naito 1991] Naito, K.; Fujikawa, K. Activation of human blood coagulation factor XI independent of factor XII. Factor XI is activated by thrombin and factor XIa in the presence of negatively charged surfaces (1991), J. Biol. Chem., 266, 7353-7358.
[Kalwant 1991] Kalwant, S.; Porter, A.G. Purification and characterization of human brain prolyl endopeptidase (1991), Biochem. J., 276, 237-244.
[Badellino 2000] Badellino, K.O.; Walsh, P.N. Protease nexin II interactions with coagulation factor XIa are contained within the Kunitz protease inhibitor domain of protease nexin II and the factor XIa catalytic domain (2000), Biochemistry, 39, 4769-4777.
[Jin 2005a] Jin, L.; Pandey, P.; Babine, R.E.; Weaver, D.T.; Abdel-Meguid, S.S.; Strickler, J.E. Mutation of surface residues to promote crystallization of activated factor XI as a complex with benzamidine: an essential step for the iterative structure-based design of factor XI inhibitors (2005), Acta Crystallogr. Sect. D, D61, 1418-1425.
[Pedicord 2004] Pedicord, D.L.; Seiffert, D.; Blat, Y. Substrate-dependent modulation of the mechanism of factor XIa inhibition (2004), Biochemistry, 43, 11883-11888.
[Sinha 2004] Sinha, D.; Badellino, K.O.; Marcinkiewicz, M.; Walsh, P.N. Allosteric modification of factor XIa functional activity upon binding to polyanions (2004), Biochemistry, 43, 7593-7600.
[Sinha 2005] Sinha, D.; Marcinkiewicz, M.; Lear, J.D.; Walsh, P.N. Factor XIa dimer in the activation of factor IX (2005), Biochemistry, 44, 10416-10422.
[Ogawa 2005] Ogawa, T.; Verhamme, I.M.; Sun, M.F.; Bock, P.E.; Gailani, D. Exosite-mediated substrate recognition of factor IX by factor XIa. The factor XIa heavy chain is required for initial recognition of factor IX (2005), J. Biol. Chem., 280, 23523-23530.
[Navaneetham 2005] Navaneetham, D.; Jin, L.; Pandey, P.; Strickler, J.E.; Babine, R.E.; Abdel-Meguid, S.S.; Walsh, P.N. Structural and mutational analyses of the molecular interactions between the catalytic domain of factor XIa and the Kunitz protease inhibitor domain of protease nexin 2 (2005), J. Biol. Chem., 280, 36165-36175.
[Jin 2005b] Jin, L.; Pandey, P.; Babine, R.E.; Gorga, J.C.; Seidl, K.J.; Gelfand, E.; Weaver, D.T.; Abdel-Meguid, S.S.; Strickler, J.E. Crystal structures of the FXIa catalytic domain in complex with ecotin mutants reveal substrate-like interactions (2005), J. Biol. Chem., 280, 4704-4712.
[Rezaie 2006] Rezaie, A.R.; Sun, M.F.; Gailani, D. Contributions of basic amino acids in the autolysis loop of factor XIa to serpin specificity (2006), Biochemistry, 45, 9427-9433.
[Miller 2007] Miller, T.N.; Sinha, D.; Baird, T.R.; Walsh, P.N. A catalytic domain exosite (Cys527-Cys542) in factor XIa mediates binding to a site on activated platelets (2007), Biochemistry, 46, 14450-14460.
[Sinha 2007] Sinha, D.; Marcinkiewicz, M.; Navaneetham, D.; Walsh, P.N. Macromolecular substrate-binding exosites on both the heavy and light chains of factor XIa mediate the formation of the Michaelis complex required for factor IX-activation (2007), Biochemistry, 46, 9830-9839.
[Schmidt 2008] Schmidt, A.E.; Sun, M.F.; Ogawa, T.; Bajaj, S.P.; Gailani, D. Functional role of residue 193 (chymotrypsin numbering) in serine proteases: influence of side chain length and beta-branching on the catalytic activity of blood coagulation factor XIa (2008), Biochemistry, 47, 1326-1335.
[Lazarova 2006] Lazarova, T.I.; Jin, L.; Rynkiewicz, M.; Gorga, J.C.; Bibbins, F.; Meyers, H.V.; Babine, R.; Strickler, J. Synthesis and in vitro biological evaluation of aryl boronic acids as potential inhibitors of factor XIa (2006), Bioorg. Med. Chem. Lett., 16, 5022-5027.
[Smith 2008] Smith, S.B.; Verhamme, I.M.; Sun, M.F.; Bock, P.E.; Gailani, D. Characterization of novel forms of coagulation factor XIa. Independence of factor XIa subunits in factor IX activation (2008), J. Biol. Chem., 283, 6696-6705.
[Lin 2006] Lin, J.; Deng, H.; Jin, L.; Pandey, P.; Quinn, J.; Cantin, S.; Rynkiewicz, M.J.; Gorga, J.C.; Bibbins, F.; Celatka, C.A.; Nagafuji, P.; Bannister, T.D.; Meyers, H.V.; Babine, R.E.; Hayward, N.J.; Weaver, D.; Benjamin, H.; Stassen, F.; Abdel-Meguid, S.S.; Strickler, J.E. Design, synthesis, and biological evaluation of peptidomimetic inhibitors of factor XIa as novel anticoagulants (2006), J. Med. Chem., 49, 7781-7791.
[Yang 2009] Yang, L.; Sun, M.F.; Gailani, D.; Rezaie, A.R. Characterization of a heparin-binding site on the catalytic domain of factor XIa: mechanism of heparin acceleration of factor XIa inhibition by the serpins antithrombin and C1-inhibitor (2009), Biochemistry, 48, 1517-1524.
[Kravtsov 2009] Kravtsov, D.V.; Matafonov, A.; Tucker, E.I.; Sun, M.F.; Walsh, P.N.; Gruber, A.; Gailani, D. Factor XI contributes to thrombin generation in the absence of factor XII (2009), Blood, 114, 452-458.
[Buchanan 2008] Buchanan, M.S.; Carroll, A.R.; Wessling, D.; Jobling, M.; Avery, V.M.; Davis, R.A.; Feng, Y.; Xue, Y.; Oster, L.; Fex, T.; Deinum, J.; Hooper, J.N.; Quinn, R.J. Clavatadine A, a natural product with selective recognition and irreversible inhibition of factor XIa (2008), J. Med. Chem., 51, 3583-3587.
[Franchini 2009] Franchini, M.; Manzato, F.; Salvagno, G.L.; Montagnana, M.; Lippi, G. The use of desmopressin in congenital factor XI deficiency: a systematic review (2009), Ann. Hematol., 88, 931-935.
[Schumacher 2010] Schumacher, W.A.; Luettgen, J.M.; Quan, M.L.; Seiffert, D.A. Inhibition of factor XIa as a new approach to anticoagulation (2010), Arterioscler. Thromb. Vasc. Biol., 30, 388-392.
[Emsley 2010] Emsley, J.; McEwan, P.A.; Gailani, D. Structure and function of factor XI (2010), Blood, 115, 2569-2577.
[Gailani 2009] Gailani, D.; Smith, S.B. Structural and functional features of factor XI (2009), J. Thromb. Haemost., 7 Suppl 1, 75-78.
[Renne 2009] Renne, T.; Oschatz, C.; Seifert, S.; Mueller, F.; Antovic, J.; Karlman, M.; Benz, P.M. Factor XI deficiency in animal models (2009), J. Thromb. Haemost., 7 Suppl 1, 79-83.
[Maas 2010] Maas, C.; Meijers, J.C.; Marquart, J.A.; Bakhtiari, K.; Weeterings, C.; de Groot, P.G.; Urbanus, R.T. Activated factor V is a cofactor for the activation of factor XI by thrombin in plasma (2010), Proc. Natl. Acad. Sci. USA, 107, 9083-9087.
[Hanessian 2010] Hanessian, S.; Larsson, A.; Fex, T.; Knecht, W.; Blomberg, N. Design and synthesis of macrocyclic indoles targeting blood coagulation cascade Factor XIa (2010), Bioorg. Med. Chem. Lett., 20, 6925-6928.
[Cheng 2010] Cheng, Q.; Tucker, E.; Pine, M.; Sisler, I.; Matafonov, A.; Sun, M.; White-Adams, T.; Smith, S.; Hanson, S.; McCarty, O.; Renne, T.; Gruber, A.; Gailani, D. A role for factor XIIa-mediated factor XI activation in thrombus formation in vivo (2010), Blood, 116, 3981-3989.
[Navaneetham 2010] Navaneetham, D.; Sinha, D.; Walsh, P.N. Mechanisms and specificity of factor XIa and trypsin inhibition by protease nexin 2 and basic pancreatic trypsin inhibitor (2010), J. Biochem., 148, 467-479.
[Su 2011] Su, Y.C.; Miller, T.N.; Navaneetham, D.; Schoonmaker, R.T.; Sinha, D.; Walsh, P.N. The role of factor XIa (FXIa) catalytic domain exosite residues in substrate catalysis and inhibition by the Kunitz protease inhibitor domain of protease nexin 2 (2011), J. Biol. Chem., 286, 31904-31914.
[Whelihan 2010] Whelihan, M.F.; Orfeo, T.; Gissel, M.T.; Mann, K.G. Coagulation procofactor activation by factor XIa (2010), J. Thromb. Haemost., 8, 1532-1539.
[Carrieri 2011] Carrieri, C.; Galasso, R.; Semeraro, F.; Ammollo, C.; Semeraro, N.; Colucci, M. The role of thrombin activatable fibrinolysis inhibitor and factor XI in platelet-mediated fibrinolysis resistance: A thromboelastographic study in whole blood (2011), J. Thromb. Haemost., 9, 154-162.
[Fradera 2012] Fradera, X.; Kazemier, B.; Carswell, E.; Cooke, A.; Oubrie, A.; Hamilton, W.; Dempster, M.; Krapp, S.; Nagel, S.; Jestel, A. High-resolution crystal structures of factor XIa coagulation factor in complex with nonbasic high-affinity synthetic inhibitors (2012), Acta Crystallogr. Sect. F, 68, 404-408.
[Pinto 2015] Pinto, D.J.; Smallheer, J.M.; Corte, J.R.; Austin, E.J.; Wang, C.; Fang, T.; Smith, L.M.; Rossi, K.A.; Rendina, A.R.; Bozarth, J.M.; Zhang, G.; Wei, A.; Ramamurthy, V.; Sheriff, S.; Myers, J.E.; Morin, P.E.; Luettgen, J.M.; Seiffert, D.A.; Quan, M.L.; Wexler, R.R. Structure-based design of inhibitors of coagulation factor XIa with novel P1 moieties (2015), Bioorg. Med. Chem. Lett., 25, 1635-1642.
[Corte 2015] Corte, J.; Fang, T.; Hangeland, J.; Friends, T.; Rendina, A.; Luettgen, J.; Bozarth, J.; Barbera, F.; Rossi, K.; Wei, A.; Ramamurthy, V.; Morin, P.; Seiffert, D.; Wexler, R.; Quan, M. Pyridine and pyridinone-based factor XIa inhibitors (2015), Bioorg. Med. Chem. Lett., 25, 925-930.
[Cho 2013] Cho, J.; Kim, J.; Jung, S.; Kang, N. Characterization of binding mode for human coagulation factor XI (FXI) inhibitors (2013), Bull. Korean Chem. Soc., 34, 1212-1220.
[Ataullakhanov 2013] Ataullakhanov, F.; Dashkevich, N.; Negrier, C.; Panteleev, M. Factor XI and traveling waves: The key to understanding coagulation in hemophilia? (2013), Expert Rev. Hematol., 6, 111-113.
[Argade 2014] Argade, M.D.; Mehta, A.Y.; Sarkar, A.; Desai, U.R. Allosteric inhibition of human factor XIa: discovery of monosulfated benzofurans as a class of promising inhibitors (2014), J. Med. Chem., 57, 3559-3569.
[Hangeland 2014] Hangeland, J.J.; Friends, T.J.; Rossi, K.A.; Smallheer, J.M.; Wang, C.; Sun, Z.; Corte, J.R.; Fang, T.; Wong, P.C.; Rendina, A.R.; Barbera, F.A.; Bozarth, J.M.; Luettgen, J.M.; Watson, C.A.; Zhang, G.; Wei, A.; Ramamurthy, V.; Morin, P.E.; Bisacchi, G.S.; Subramaniam, S.; Arunachalam, P.; Mathur, A.; Seiffert, D. Phenylimidazoles as potent and selective inhibitors of coagulation factor XIa with in vivo antithrombotic activity (2014), J. Med. Chem., 57, 9915-9932.
[Gailani 2014] Gailani, D.; Geng, Y.; Verhamme, I.; Sun, M.; Bajaj, S.; Messer, A.; Emsley, J. The mechanism underlying activation of factor IX by factor XIa (2014), Thromb. Res., 133, S48-S51.
[Liu 2019] Liu, W.; Hashimoto, T.; Yamashita, T.; Hirano, K. Coagulation factor XI induces Ca2+ response and accelerates cell migration in vascular smooth muscle cells via proteinase-activated receptor 1 (2019), Am. J. Physiol. Cell Physiol., 316, C377-C392 .
[Lu 2015] Lu, Q.; Yang, L.; Manithody, C.; Wang, X.; Rezaie, A.R. Expression and characterization of Gly-317 variants of factor IX causing variable bleeding in hemophilia B patients (2015), Biochemistry, 54, 3814-3821 .
[Wang 2017] Wang, C.; Corte, J.R.; Rossi, K.A.; Bozarth, J.M.; Wu, Y.; Sheriff, S.; Myers, J.E.; Luettgen, J.M.; Seiffert, D.A.; Wexler, R.R.; Quan, M.L. Macrocyclic factor XIa inhibitors (2017), Bioorg. Med. Chem. Lett., 27, 4056-4060 .
[Meijers 2018] Meijers, J. Prochemerin processing by factor XIa (2018), Blood, 131, 275-276 .
[Ge 2018] Ge, X.; Yamaguchi, Y.; Zhao, L.; Bury, L.; Gresele, P.; Berube, C.; Leung, L.L.; Morser, J. Prochemerin cleavage by factor XIa links coagulation and inflammation (2018), Blood, 131, 353-364 .
[Zucker 2016] Zucker, M.; Seligsohn, U.; Yeheskel, A.; Mor-Cohen, R. An allosteric disulfide bond is involved in enhanced activation of factor XI by protein disulfide isomerase (2016), J. Thromb. Haemost., 14, 2202-2211 .
[Al-Horani 2015] Al-Horani, R.A.; Gailani, D.; Desai, U.R. Allosteric inhibition of factor XIa. Sulfated non-saccharide glycosaminoglycan mimetics as promising anticoagulants (2015), Thromb. Res., 136, 379-387 .